Regulon: ScrR regulon
Species: Burkholderia phymatum STM815
Database: RegPrecise 3
Biological process: Sucrose utilization
Effector: Sucrose
Regulator family: LacI
Regulator locus tag: Bphy_6046
Regulog: ScrR - Burkholderia
Regulator type: Transcription factor
Regulation mode: repressor
Size: 4 genes in 2 operons
Method: comparative genomics reconstruction; positions are relative to the first gene's start codon

Regulated operons:
- scrR. Sites: TTTCCAAATCGGTTTGGATC at -133 (score 6); AGGCCAAACCGGTTTTGAAG at -111 (score 5.8). Genes: scrR (Bphy_6046): Sucrose utilization transcriptional regulator ScrR, LacI family.
- sacB-Bamb_3698-scrB. Sites: CTTCAAAACCGGTTTGGCCT at -73 (score 5.8); GATCCAAACCGATTTGGAAA at -51 (score 6). Genes: sacB (Bphy_6047): Levansucrase (EC 2.4.1.10); Bamb_3698 (Bphy_6048): Putative transcriptional regulator, GntR family; scrB (Bphy_6049): Sucrose hydrolase (EC 3.2.1.26).
